# 15-cis-Phytoene
KEGG compound C05421
Also called: Phytoene

## Properties
- Formula: C40H64
- Exact mass: 544.5008
- Mol weight: 544.93

## Reactions
- Prephytoene diphosphate <=> Diphosphate + 15-cis-Phytoene (R04218, EC 2.5.1.32)
- 15-cis-Phytoene <=> 9,9'-dicis-zeta-Carotene (R07510, EC 1.14.99.-)
- 15-cis-Phytoene + 2 Plastoquinone <=> 9,15,9'-tricis-zeta-Carotene + 2 Plastoquinol (R09652, EC 1.3.5.5)
- 15-cis-Phytoene + Plastoquinone <=> 15,9'-dicis-Phytofluene + Plastoquinol (R09653, EC 1.3.5.5)
- 15-cis-Phytoene + 3 Acceptor <=> all-trans-Neurosporene + 3 Reduced acceptor (R09691, EC 1.3.99.28)
- 15-cis-Phytoene + Acceptor <=> all-trans-Phytofluene + Reduced acceptor (R09692, EC 1.3.99.28, 1.3.99.29)
- 15-cis-Phytoene + 2 Acceptor <=> all-trans-zeta-Carotene + 2 Reduced acceptor (R09693, EC 1.3.99.29)
- 15-cis-Phytoene + 5 Acceptor <=> 3,4-Dehydrolycopene + 5 Reduced acceptor (R09703, EC 1.3.99.30)
- 15-cis-Phytoene + 4 Acceptor <=> Lycopene + 4 Reduced acceptor (R09716, EC 1.3.99.31)
- 2 Geranylgeranyl diphosphate <=> 15-cis-Phytoene + 2 Diphosphate (R10177, EC 2.5.1.32)

## Pathways
- Carotenoid biosynthesis (map00906)
- Metabolic pathways (map01100)
- Biosynthesis of secondary metabolites (map01110)

## Modules
- Lycopene biosynthesis, geranylgeranyl-PP => lycopene (M00097)

## Classification
- Lipids > PR  Prenol lipids > PR01 Isoprenoids > PR0107 C40 isoprenoids (tetraterpenes)
- Phytochemical compounds > Terpenoids > Carotenoids and apocarotenoids > Carotenoids

## Cross-references
- PubChem: 7785
- ChEBI: 27787
- LIPIDMAPS: LMPR01070255
- KNApSAcK: C00000905
- NIKKAJI: J39.585D
